KLF4 (Homo sapiens): relations recorded in Comparative Toxicogenomics Database
This database curates links between chemicals and genes. Its gene-to-gene pairs are inferred by rule, often only because both genes are linked to the same chemical, so the cited papers may not show a direct effect.

KLF4 catalyses a step that precedes the step catalysed by GSTA1 [PMID 8886613, 9084911, 15946636, 21833590]; GSTA2 [PMID 9084911, 9877184, 15946636, 21833590]; GSTA4 [PMID 14727915, 21833590]; GSTM1 [PMID 6095330, 7826396, 8886613, 9084911, 9545290, 10973735 and 1 more]; GSTM2 [PMID 8924604, 10858281, 21833590]; GSTM3 [PMID 9545290, 21833590]; GSTP1 [PMID 7826396, 8886613, 9877184, 21833590]; GSTT1 [PMID 14727918, 21833590]; GSTZ1 [PMID 1846734, 21833590]; MPO [PMID 21833590].
KLF4 changes the state of ABCC1 [PMID 15579473, 21833590]; AKR1B1 [PMID 11306073, 21833590]; ALB [PMID 21833590, 23791970]; AS3MT [PMID 21833590, 22955273, 25349987]; ATF4 [PMID 21833590, 24515801]; BID [PMID 16219905, 21833590]; CASP3 [PMID 12140745, 18594523, 21833590, 24036456]; CASP7 [PMID 21833590, 24515801]; CASP8 [PMID 21833590, 24515801]; CCL2 [PMID 10919993, 21833590]; CCL5 [PMID 10919993, 21833590]; CXCL8 [PMID 10919993, 20457211, 21833590]; CYP3A4 [PMID 18206979, 21833590]; GAPDH [PMID 21827172, 21833590]; GSTA1 [PMID 12147362, 21833590]; GSTA3 [PMID 15454730, 15595823, 21833590]; GSTM1 [PMID 21833590, 22085405]; GSTZ1 [PMID 9396740, 11327815, 12852784, 15173170, 21833590]; HRAS [PMID 9345283, 21833590]; IFNG [PMID 17079650, 18214930, 21833590]; IL10 [PMID 18214930, 21833590]; IL13 [PMID 17079650, 18214930, 21833590]; IL4 [PMID 18214930, 21833590]; IL6 [PMID 17079650, 21833590]; MMP2 [PMID 15147517, 21833590].
KLF4 changes the state of MMP9 [PMID 15147517, 17015178, 21833590]; NFKB1 [PMID 17640567, 21833590]; PARP1 [PMID 14660655, 16112521, 21833590, 24036456, 24515801, 26887594]; PTK2 [PMID 12140745, 14660655, 17640567, 18594523, 21300145, 21833590]; RELA [PMID 17640567, 21833590]; SIRT1 [PMID 21833590]; SOD1 [PMID 21833590, 31162603]; TNF [PMID 17079650, 21833590]; TP53 [PMID 12807757, 21833590].
KLF4 controls consumption of chelidonine [PMID 21833590]; ethanol [PMID 21833590].
KLF4 controls expression of ATF3; CCND1 [PMID 18314491]; CDKN1A [PMID 18314491]; CDKN1B [PMID 18314491]; GCLC; GDF15 [PMID 22750490]; JAG1 [PMID 29611404]; NOTCH1 [PMID 29611404]; SELE [PMID 29104011]; VCAM1 [PMID 29104011].
KLF4 controls production of glutathione [PMID 21833590].
KLF4 has its expression controlled by AHR; EIF2AK2 [PMID 29486283]; EIF2S1 [PMID 29486283]; FTL [PMID 33969609]; MAP2K5 [PMID 29104011]; MEF2A [PMID 29104011]; MSI1 [PMID 29486283]; NOG [PMID 27188386]; YAP1 [PMID 33405312].
KLF4 is affected by (-)-epigallocatechin 3-gallate [PMID 22079256]; (20S)-ginsenoside Rg3 [PMID 31916386]; 1,1,1-Trichloro-2-(o-chlorophenyl)-2-(p-chlorophenyl)ethane [PMID 33728745]; 1-naphthyl isothiocyanate [PMID 27344345]; 17alpha-ethynylestradiol [PMID 12075121, 15834898, 16140622, 16174780, 17557909, 18936297 and 2 more]; 17beta-estradiol [PMID 19619570, 21185374, 21795739, 31614463, 33728745]; 17beta-hydroxy-5alpha-androstan-3-one [PMID 29581250]; 2,3,7,8-tetrachlorodibenzodioxine [PMID 12377990, 16054899, 17101203, 19619570, 19770486, 23152189 and 3 more]; 2-palmitoylglycerol [PMID 37199045]; 4,4'-sulfonyldiphenol [PMID 30265984, 37834465]; 5-fluorouracil [PMID 16557594, 17039268]; Antrocin [PMID 36565974]; Arsenic [PMID 32802178]; Arsenic Trioxide [PMID 29486283, 30093655]; CGP 52608 [PMID 28238834]; DDT [PMID 33728745]; Delta(9)-tetrahydrocannabinol [PMID 26504004, 31081965]; Licochalcone B [PMID 33647349]; Manganese [PMID 17175027]; N(alpha)-methyl-L-tryptophan [PMID 31054353]; N-Nitrosopyrrolidine [PMID 32234424]; Resveratrol [PMID 21205742]; S-(1,2-dichlorovinyl)-L-cysteine [PMID 35811015]; S-butyl-DL-homocysteine (S,R)-sulfoximine [PMID 21833590]; Silver [PMID 26014281].
KLF4 is affected by Zinc deficiency [PMID 18593933]; acrylamide [PMID 32763439]; aflatoxin B1 [PMID 19770486, 27153756, 33354967]; all-trans-retinoic acid [PMID 16249480, 21934132, 30093655]; amiodarone [PMID 19774075]; aristolochic acid A [PMID 33212167]; benzene [PMID 20036648]; benzo[a]pyrene [PMID 21569818, 32234424, 32417428, 32802178]; benzo[a]pyrene diol epoxide I [PMID 19150397, 20382639]; bisphenol A [PMID 12075121, 20170705, 25181051, 32156529, 36315628, 37834465]; butanal [PMID 26079696]; cadmium atom [PMID 16439709]; calcitriol [PMID 16002434]; cannabidiol [PMID 26504004]; chlorpromazine [PMID 27344345, 30703373]; chromium(6+) [PMID 30690063]; cisplatin [PMID 21151649, 21858171, 27392435, 33969609]; coumestrol [PMID 19167446]; crocidolite asbestos [PMID 18687144, 25757056]; cyclosporin A [PMID 19770486, 20106945, 25562108, 27344345, 27989131]; deoxynivalenol [PMID 33890134]; dichloroacetic acid [PMID 33405312]; dieldrin [PMID 31068361]; dinophysistoxin 1 [PMID 28939011]; dioxygen [PMID 17175027, 27103661, 28478070, 34998824].
KLF4 is affected by dorsomorphin [PMID 27188386]; doxorubicin [PMID 29803840, 31307187]; entinostat [PMID 26272509, 27188386]; ethylbenzene [PMID 26018793]; etoposide [PMID 33969609]; formaldehyde [PMID 20655997, 23416264]; genistein [PMID 12075121, 26865667, 29458080, 29899271]; geraniol [PMID 27683099]; indometacin [PMID 16984733]; ionomycin [PMID 15477007]; irinotecan [PMID 18927307]; iron dichloride [PMID 35984750]; lamivudine [PMID 15784690]; lipopolysaccharide [PMID 35811015]; manganese(II) chloride [PMID 17175027]; medroxyprogesterone acetate [PMID 18497975]; methylisothiazolinone [PMID 31629900]; methylmercury chloride [PMID 28001369]; nickel dichloride [PMID 26962057]; nickel sulfate [PMID 16780908]; oxytocin [PMID 29104011]; panobinostat [PMID 27188386]; paracetamol [PMID 11264010, 29067470, 33387578]; perfluorononanoic acid [PMID 32588087]; perfluorooctane-1-sulfonic acid [PMID 37834465].
KLF4 is affected by perfluorooctanoic acid [PMID 37834465]; phorbol 13-acetate 12-myristate [PMID 15477007]; piroxicam [PMID 21858171]; poly(I:C) [PMID 29486283]; polychlorobiphenyl [PMID 21334430]; potassium chromate [PMID 22079256, 22714537]; progesterone [PMID 21795739]; pyrrolidine dithiocarbamate [PMID 15477007]; quercetin [PMID 21632981]; silicon dioxide [PMID 23806026]; sodium arsenite [PMID 12377979, 23562784, 28370166]; succimer [PMID 26378955]; sulforaphane [PMID 29899271]; testosterone [PMID 33728745]; thimerosal [PMID 16870260]; titanium dioxide [PMID 27760801, 30012374, 34633093]; toluene [PMID 26018793]; tris(2-butoxyethyl) phosphate [PMID 29024780]; urethane [PMID 28818685]; valproic acid [PMID 15901671, 19136453, 23179753, 24383497, 26272509, 27188386 and 4 more]; xylene [PMID 26018793]; zidovudine [PMID 15784690].
KLF4 is in a complex with ATF3; EGR1; RORA.